A biochemical reaction

[Equation]
ATP + Succinate + CoA <=> ADP + Orthophosphate + Succinyl-CoA

[Compounds]
ATP (C00002, C10H16N5O13P3)
ADP (C00008, C10H15N5O10P2)
Orthophosphate (C00009, H3PO4)
CoA (C00010, C21H36N7O16P3S)
Succinate (C00042, C4H6O4)
Succinyl-CoA (C00091, C25H40N7O19P3S)

[Substrate-product pairs]
ATP / ADP (RC00002)
CoA / Succinyl-CoA (RC00004)
Succinate / Succinyl-CoA (RC00014)

[Pathways]
Citrate cycle (TCA cycle) (map00020)
Propanoate metabolism (map00640)
Other carbon fixation pathways (map00720)
Metabolic pathways (map01100)
Biosynthesis of secondary metabolites (map01110)
Microbial metabolism in diverse environments (map01120)
Carbon metabolism (map01200)

[Modules]
Citrate cycle (TCA cycle, Krebs cycle) (M00009)
Citrate cycle, second carbon oxidation, 2-oxoglutarate => oxaloacetate (M00011)
Reductive citrate cycle (Arnon-Buchanan cycle) (M00173)
Dicarboxylate-hydroxybutyrate cycle (M00374)
Incomplete reductive citrate cycle, acetyl-CoA => oxoglutarate (M00620)

The reaction described above: succinate:CoA ligase (ADP-forming)
KEGG reaction R00405

[Enzymes]
succinate---CoA ligase (ADP-forming) (EC 6.2.1.5)

[Orthologs]
succinyl-CoA synthetase alpha subunit (sucD, K01902): E. coli sucD
succinyl-CoA synthetase beta subunit (sucC, K01903): E. coli sucC

[Cross-references]
RHEA: 17664
